Candidate Homo sapiens genes, from OCR of the figure and alias matching: PTS, NAGS, NAGA

Caption: During late vegetative growth of streptomycetes, the old vegetative or substrate hyphae are degraded in a process of programmed cell death (PCD), to produce the nutrients required to build the aerial mycelium (see mycelial drawings on the right). Mycelial lysis results in breakdown of the cell-wall, leading to the accumulation of GlcNAc-6P, which is a major nutritional signal for the onset of development and antibiotic production [18]. NagS converts GlcNAc-6P into 6P-chromogen I (denoted as X-Ac-6P), which in turn is deacetylated by NagA into a toxic metabolite (denoted as X-6P) that resembles ribose (Fig 5). The toxic metabolite promotes cell lysis, thus releasing more GlcNAc-6P that serves as substrate for NagS and NagA. A salvage pathway then switches off the toxic pathway again. For this, GlcNAc-6P is converted by NagA and NagB into Fructose-6P (Fru-6P), which enters the pentose phosphate pathway (PPP), thereby producing 6-phosphogluconate (6-PG), a metabolic inhibitor of NagS (see Fig 4). Thus, production of toxic metabolites ceases and the transition to aerial growth can be initiated. Arrows with round ends represent inhibition, dashed arrow shows proposed activity
Paper: The novel GlcNAc 6-phosphate dehydratase NagS governs a metabolic checkpoint that controls nutrient signaling in Streptomyces. Chao Li, et al. PLoS Biol. 2025 Nov;23(11). PMC12680351, F6
Pathway figure: The metabolic control of development by GlcNAc and NagS
